Possible Homo sapiens genes, matched automatically to the figure's text: ST3GAL5, ST8SIA1, NEU1, GAL, ST3GAL1, ST2, B3GALT4, B4GALNT1, GLB1, GM2A, ST8SIA5, ST20

Caption: Metabolic pathway of ganglioside synthesis and metabolism, where the name in bold is the name of the ganglioside above it; and the name next each arrow represents the gene encoding the enzyme that catalyzes the reaction represented by the arrow [adapted from Yu et al. ()]. The width of each red/blue arrow represents roughly the relative expression level of the corresponding gene, and color red is for reactions that each produce one net proton and blue for pH neutral reactions while reactions without such arrows are for those without expressions.
Paper: Elucidation of Functional Roles of Sialic Acids in Cancer Migration. Huiyan Sun, et al. Front Oncol. 2020;10:401. PMC7137995, F5
Pathway figure: Elucidation of Functional Roles of Sialic Acids in Cancer Migration
